MNXR171479: [histone H3]-lysine(27) N-trimethyltransferase

Reaction: N(6),N(6),N(6)-trimethyl-L-lysyl(27)-[histone H3] + 3 S-adenosyl-L-homocysteine = L-lysyl(27)-[histone H3] + 3 S-adenosyl-L-methionine
Not balanced or not checked.
Compounds:
- N(6),N(6),N(6)-trimethyl-L-lysyl(27)-[histone H3] (MNXM1091097; rheaG:15535)
- S-adenosyl-L-homocysteine (MNXM1102167; chebi:57856), C14H20N6O5S, charge 0, SMILES NC1=NC=NC2=C1N=CN2[C@@H]1O[C@H](CSCC[C@H]([NH3+])C(=O)[O-])[C@@H](O)[C@H]1O
- L-lysyl(27)-[histone H3] (MNXM1091109; rheaG:15548)
- S-adenosyl-L-methionine (MNXM1363767; chebi:59789), C15H23N6O5S, charge 1, SMILES C[S+](CC[C@H]([NH3+])C(=O)[O-])C[C@H]1O[C@@H](N2C=NC3=C2N=CN=C3N)[C@H](O)[C@@H]1O
EC numbers: 2.1.1.356 ([histone H3]-lysine(27) N-trimethyltransferase)

The same reaction in each source database:
- Rhea 60292: L-lysyl(27)-[histone H3] + 3 S-adenosyl-L-methionine = N(6),N(6),N(6)-trimethyl-L-lysyl(27)-[histone H3] + 3 S-adenosyl-L-homocysteine + 3 H(+)
